sodium chlorate
Rattus norvegicus, Comparative Toxicogenomics Database, MeSH C032706

Sodium chlorate results in decreased activity of protein:
- Cat, Fbp1, G6pd, Gsr (PMID 28084674)

Sodium chlorate results in decreased expression of mRNA:
- Bmp4, Sftpc (PMID 12922982)

Interactions in context:
- sodium chlorate inhibits the reaction [FSHB protein results in increased activity of PDE4A protein] (PMID 17261351)

Effects on cell and tissue processes:
- sodium chlorate results in decreased alkaline phosphatase activity, in Intestines, Microvilli (PMID 28084674)
- sodium chlorate results in decreased cell migration, in Pulmonary Alveoli, Cells, Cultured (PMID 10926552)
- sodium sulfate inhibits the reaction [sodium chlorate results in decreased cell migration], in Pulmonary Alveoli, Cells, Cultured (PMID 10926552)
- sodium chlorate results in decreased creatinine metabolic process, in Plasma (PMID 30144278)
- [sodium chlorate results in decreased creatinine metabolic process] which results in increased abundance of Creatinine, in Plasma (PMID 30144278)
- sodium chlorate results in increased DNA modification, in Kidney (PMID 30144278)
- sodium chlorate results in decreased glucose-6-phosphatase activity, in Intestines, Microvilli (PMID 28084674)
- sodium chlorate results in decreased glutathione biosynthetic process, in Intestines (PMID 28084674)
- sodium chlorate results in increased glutathione derivative biosynthetic process, in Kidney (PMID 30144278)
- sodium chlorate results in decreased glutathione peroxidase activity, in Intestines, Microvilli (PMID 28084674)
- sodium chlorate results in increased glutathione transferase activity, in Intestines (PMID 28084674)
- sodium chlorate results in decreased hexokinase activity, in Intestines, Microvilli (PMID 28084674)
- sodium chlorate results in increased hydrogen peroxide biosynthetic process, in Intestines (PMID 28084674)
- sodium chlorate results in increased lactate dehydrogenase activity, in Intestines, Microvilli (PMID 28084674)
- sodium chlorate results in increased lipid catabolic process, in Intestines (PMID 28084674)
- sodium chlorate results in increased lipid oxidation, in Kidney (PMID 30144278)
- [sodium chlorate results in increased lipid oxidation] which results in increased abundance of Malondialdehyde, in Kidney (PMID 30144278)
- sodium chlorate results in decreased malate dehydrogenase activity, in Intestines, Microvilli (PMID 28084674)
- sodium chlorate results in increased malic enzyme activity, in Intestines, Microvilli (PMID 28084674)
- [sodium chlorate results in increased negative regulation of catalytic activity] which results in increased negative regulation of carbohydrate metabolic process, in Kidney (PMID 30144278)
- sodium chlorate results in increased negative regulation of catalytic activity, in Kidney Cortex, Microvilli (PMID 30144278)
- [sodium chlorate results in increased negative regulation of catalytic activity] which results in increased negative regulation of response to oxidative stress, in Kidney (PMID 30144278)
- sodium chlorate results in increased negative regulation of glutathione peroxidase activity, in Kidney (PMID 30144278)
- sodium chlorate results in increased positive regulation of hydrogen peroxide biosynthetic process, in Kidney (PMID 30144278)
- sodium chlorate results in increased positive regulation of superoxide dismutase activity, in Kidney (PMID 30144278)
- sodium chlorate results in increased protein oxidation, in Intestines (PMID 28084674)
- sodium chlorate results in increased protein oxidation, in Kidney (PMID 30144278)
- sodium chlorate results in decreased sucrose alpha-glucosidase activity, in Intestines, Microvilli (PMID 28084674)
- sodium chlorate results in increased sulfur compound metabolic process, in Kidney (PMID 30144278)
- [sodium chlorate results in increased sulfur compound metabolic process] which results in decreased abundance of Glutathione, in Kidney (PMID 30144278)
- [sodium chlorate results in increased sulfur compound metabolic process] which results in decreased abundance of Sulfhydryl Compounds, in Kidney (PMID 30144278)
- sodium chlorate results in increased superoxide dismutase activity, in Intestines (PMID 28084674)
- sodium chlorate results in decreased urate metabolic process, in Plasma (PMID 30144278)
- [sodium chlorate results in decreased urate metabolic process] which results in increased abundance of Urea, in Plasma (PMID 30144278)
